Reaction: (6R)-isopiperitenone = piperitenone
Mass and charge balanced.
Compounds:
- (6R)-isopiperitenone (MNXM1787; chebi:15408), C10H14O, charge 0, SMILES C=C(C)[C@H]1CCC(C)=CC1=O
- piperitenone (MNXM4785; chebi:17304), C10H14O, charge 0, SMILES CC1=CC(=O)C(=C(C)C)CC1

The same reaction in each source database:
- MetaCyc: (-)-isopiperitenone = piperitenone
- ModelSEED: (-)-Isopiperitenone = Piperitenone

Names: isopiperitenone delta-isomerase; ISOPIPERITENONE-DELTA-ISOMERASE-RXN.c; isopiperitenone delta8-delta4-isomerase; isopiperitenone Delta-isomerase
EC numbers: 5.3.3.11 (isopiperitenone Delta-isomerase)
Source identifiers: MetaCyc ISOPIPERITENONE-DELTA-ISOMERASE-RXN, ModelSEED rxn19951
MetaNetX MNXR115988
